Organism: Francisella tularensis subsp. novicida (strain ATCC 15482 / CCUG 33449 / U112)

Sub-pathway: AMP from ADP
Step 1 of 1: Adenylate kinase, gene adk (FTN_1142), UniProt A0Q713, EC 2.7.4.3
  AMP + ATP = 2 ADP [RHEA:12973]
  Location: Cytoplasm
  Function: Catalyzes the reversible transfer of the terminal phosphate group between ATP and AMP. Plays an important role in cellular energy homeostasis and in adenine nucleotide metabolism.
  Evidence for the pathway: by sequence model

Sub-pathway: AMP from adenine
Step 1 of 1: Adenine phosphoribosyltransferase, gene apt (FTN_1633), UniProt A0Q8C6, EC 2.4.2.7
  AMP + diphosphate = 5-phospho-alpha-D-ribose 1-diphosphate + adenine [RHEA:16609]
  Location: Cytoplasm
  Function: Catalyzes a salvage reaction resulting in the formation of AMP, that is energically less costly than de novo synthesis.
  Evidence for the pathway: by sequence model

Pathway: AMP biosynthesis via salvage pathway (purine metabolism) in Francisella tularensis subsp. novicida (strain ATCC 15482 / CCUG 33449 / U112).
